PEX27 (SGD:S000005719)
Organism: Saccharomyces cerevisiae S288C
Type: Gene Ontology causal activity model

Annotated activities:
- PEX27 acts in peroxisome organization [PMID 14517321]
- PEX27 has no recorded molecular function [GO_REF:0000015]
Other statements:
- PEX27 (located in peroxisomal membrane) [PMID 14517321]